Target: CARD18
Organism: Homo sapiens
Identifier: P57730
Protein name: Caspase recruitment domain-containing protein 18

Regulation collected from pathway and interaction resources:
1. Binding partners, no direction known: CARD17P [DeathDomain, HPRD; PMID 15383541]

Intercellular roles and location: intracellular